MNXR205842: reaction in the MetaNetX namespace

Reaction: (R)-3-(indol-3-yl)lactate (MNXM1363665) [side 1] = (R)-3-(indol-3-yl)lactate (MNXM1363665) [side 2]
Mass and charge balanced. Transport between compartments.

The same reaction in each source database:
- VMH INDLACt: Indolelactate [cytosol] => Indolelactate [extracellular]
